Candidate Homo sapiens genes, from OCR of the figure and alias matching: LYN, BLNK, SYK, BTK, MTOR

Caption: Two examples of lineage-restricted signaling pathway modulators in CLL and AML highlight how small-molecule inhibitors can selectively impair cell growth in a disease-specific context. In CLL, BTK functions as a prosurvival mediator upstream of ERK and the NF-κB pathway. Selective inhibition of BTK disrupts these downstream prosurvival signals, leading to targeted killing of CLL cells. In AML, PI3Kγ uniquely regulates AKT signaling in an isoform-specific manner. Inhibiting PI3Kγ with small-molecule inhibitors such as IPI-549 or PROTAC degraders like ARM-165 blocks AKT signaling, resulting in the selective elimination of AML cells
Paper: Exploiting Tumor Lineage Features for Precision Cancer Therapy. Lois M. Kelly, et al. Trends Cancer. 2026 Apr;12(4). PMC12904362, F2
Pathway figure: Targetable Lineage-Specific Signaling Vulnerabilities in Blood Cancers
